Caption: The interactions of the glyoxalase system with cell energy metabolism, the antioxidant system and protein function regulation. MGO formation and elimination by the glyoxalase pathway is graphically described as an integral part of cell metabolism. The routes by which SDL could contribute to cell energy production, ROS scavenging and protein function regulation are highlighted. The hourglass stresses the fact that GLO2 activity is the rate-limiting step of the MGO pathway: this could be relevant, under certain conditions, such as for an SDL level increase in the cytosol, which could favor its utilization in additional paths, such as PTPM and mitochondrial GSH pool replenishing (see the text for details). Abbreviations: GR, glutathione reductase; cGSH, cytosolic reduced glutathione; mGSH, mitochondrial reduced glutathione; GSSG, oxidized glutathione; MGO, methylglyoxal; HTA, hemithioacetal; SDL, S-D-lactoylglutathione; GLO1, glyoxalase I; cGLO2, cytosolic glyoxalase II; mGLO2, mitochondrial glyoxalase II; D-LAC, D-lactate; D-LDH, D-lactate dehydrogenase; ROS, reactive oxygen species; mROS, mitochondrial ROS; cROS, cytosolic ROS; PTPM, post-translational protein modification; N-LACT, N-lactoylation; S-GLUT, S-glutathionylation; glycolysis intermediates, cofactors and enzymes related to glycolysis are not listed.
Paper: Metabolic Shades of S-D-Lactoylglutathione. Miklós Péter Kalapos, et al. Antioxidants (Basel). 2022 May;11(5):1005. PMC9138017, F1
Pathway figure: Metabolic Shades of S-D-Lactoylglutathione
